Reactions and enzymes of one metabolic pathway
1. L-tyrosine + O2 = dopaquinone + H2O
   enzyme: tyrosinase (EC 1.14.18.1) [Homo sapiens TYR; Mus musculus Tyr]
   note: natural substrates
   ids: MetaCyc MONOPHENOL-MONOOXYGENASE-RXN; SABIO-RK 13495,16029; BRENDA BR47370,BS413441
2. Dopaquinone + L-Cysteine <=> Cysteinyldopa
   enzyme:  (EC SPONTANEOUS)
   note: non-enzymatic; natural substrates
   ids: KEGG R08848; MetaCyc RXN-14185
3. dopaquinone + L-cysteine = 2-S-cysteinyldopa
   enzyme: no enzyme assigned
   note: natural substrates
   ids: MetaCyc RXN-18899
4. 5-S-cysteinyldopa + dopaquinone = 5-S-cysteinyldopaquinone + L-dopa
   enzyme: no enzyme assigned
   note: natural substrates
   ids: MetaCyc RXN-18895
5. 2-S-cysteinyldopa + dopaquinone = 2-S-cysteinyldopaquinone + L-dopa
   enzyme: no enzyme assigned
   note: natural substrates
   ids: MetaCyc RXN-18894
6. 5-S-cysteinyldopaquinone = 7-[(2S)-2-amino-2-carboxylatoethyl]-5-hydroxy-2H-1,4-benzothiazine-3-carboxylate + H2O + H+
   enzyme: no enzyme assigned
   note: natural substrates
   ids: MetaCyc RXN-18896
7. 2-S-cysteinyldopaquinone = 8-[(2S)-2-amino-2-carboxylatoethyl]-5-hydroxy-2H-1,4-benzothiazine-3-carboxylate + H2O + H+
   enzyme: no enzyme assigned
   note: natural substrates
   ids: MetaCyc RXN-18897
8. 7-[(2S)-2-amino-2-carboxylatoethyl]-5-hydroxy-2H-1,4-benzothiazine-3-carboxylate + 8-[(2S)-2-amino-2-carboxylatoethyl]-5-hydroxy-2H-1,4-benzothiazine-3-carboxylate = pheomelanin
   enzyme: no enzyme assigned
   note: natural substrates
   ids: MetaCyc RXN-18898
Gene names in square brackets are Swiss-Prot proteins with that EC number.

Pathway: pheomelanin biosynthesis (MetaCyc pathway; reactions matched in BKMS-react)